A glycan

## Properties
- Mass: 1915.8 (Cer)
- Composition: (Gal)4 (GalNAc)2 (Glc)1 (GlcNAc)2 (LFuc)2 (Cer)1

## Pathways
- Glycosphingolipid biosynthesis - lacto and neolacto series (map00601)

## Classification
- Lipids > SP  Sphingolipids > SP05 Neutral glycosphingolipids > SP0505 Galbeta1-4GlcNAcbeta1-3Galbeta1-4Glc- (Neolacto series)
- Glycan epitopes [br08111.html]

The glycan described above: Type IIIAb
KEGG glycan G00075
Also called: (Gal)4 (GalNAc)2 (Glc)1 (GlcNAc)2 (LFuc)2 (Cer)1

## Cross-references
- CCSD
- GlyTouCan: G20578GS
- LIPIDMAPS: LMSP0505AY00
- JCGGDB: JCGG-STR021017
- GlycoEpitope: EP0258

## References
- Clausen H et al. Further characterization of type 2 and type 3 chain blood group A glycosphingolipids from human erythrocyte membranes. Biochemistry 25:7075-85 (1986) PMID:3801409
